Pathway figure: Bile acids as metabolic regulators
Paper: Bile acids as metabolic regulators. Tiangang Li, et al. Curr Opin Gastroenterol. ;31(2):159-165. PMC4332523, F1
Candidate Homo sapiens genes, from OCR of the figure and alias matching: GUCY2D, CYP8B1, CYP27A1

Caption: Two major bile acid biosynthetic pathways are shown. The classic pathway is the major bile acid synthetic pathway in the liver. In this pathway, cholesterol is converted to 7α-hydroxycholesterol (7α-HOC) by the rate-limiting enzyme cholesterol 7α-hydroxylase (CYP7A1), which is located in the endoplasmic reticulum. The sterol 12α-hydroxylase (CYP8B1) converts the intermediate 7α-hydroxy-4 cholesten-3-one (C4) to 7α, 12α-dihydroxy-4- cholesten-3-one, leading to synthesis of cholic acid (CA). Without 12αhydroxylation by CYP8B1, C4 is eventually converted to chenodeoxycholic acid (CDCA). The mitochondrial sterol 27-hydroxylase (CYP27A1) catalyzes the steroid side-chain oxidation in both CA and CDCA synthesis. In the alternative pathway, CYP27A1 converts cholesterol to 27hydroxycholesterol (27-HOC), which eventually is converted to CDCA. In mouse liver, most CDCA is converted to α- and β-muricholic acid (MCA). MCA is only found in trace amount in humans. In the large intestine, bacterial 7-dehydroxylase removes a hydroxyl group from C-7 and converts CA to deoxycholic acid (DCA) and converts CDCA to lithocholic acid (LCA). CYP3A1 and epimerases also convert CDCA to the secondary bile acids, including hyocholic acid (HCA), murideoxycholic acid (MDCA), ω-muricholic acid (ω-MCA), hyodeoxycholic acid (HDCA) and ursodeoxycholic acid (UDCA). Most LCA and ω-MCA are excreted into feces.
